A biochemical reaction

Equation
alpha-N-Peptidyl-L-glutamine + H2O <=> alpha-N-Peptidyl-L-glutamate + Ammonia

Compounds
* H2O (C00001, H2O)
* Ammonia (C00014, NH3)
* alpha-N-Peptidyl-L-glutamate (C03904, C9H13N3O6R2(C2H2NOR)n)
* alpha-N-Peptidyl-L-glutamine (C03905, C9H14N4O5R2(C2H2NOR)n)

Substrate-product pairs
* alpha-N-Peptidyl-L-glutamate / alpha-N-Peptidyl-L-glutamine (RC00010)

The reaction described above: alpha-N-peptidyl-L-glutamine amidohydrolase
KEGG reaction R04341

Enzymes
* peptidyl-glutaminase (EC 3.5.1.43)

Cross-references
* RHEA: 10035
